Organism: Staphylococcus aureus (strain MSSA476)

Sub-pathway: pimeloyl-CoA from pimelate
Step 1 of 1: 6-carboxyhexanoate--CoA ligase, gene bioW (SAS2314), UniProt Q6G6P8, EC 6.2.1.14
  heptanedioate + ATP + CoA = 6-carboxyhexanoyl-CoA + AMP + diphosphate [RHEA:14781]
  Cofactors: Mg(2+)
  Function: Catalyzes the transformation of pimelate into pimeloyl-CoA with concomitant hydrolysis of ATP to AMP.
  Evidence for the pathway: by sequence model

Pathway: pimeloyl-CoA biosynthesis (metabolic intermediate metabolism) in Staphylococcus aureus (strain MSSA476).
